Organism: Homo sapiens

Complexes listed under this subunit:
1. [this subunit] x10 [PDB; PDB:6d1s, PDB:6cdu]
2. [this subunit] x2, TMEM35A x2 [PDB; PDB:9h9e]

Subunit: GABRA1